Text mining of the figure suggests these Homo sapiens genes: IL1B, NLRP3, GATA3, WTAP, FTO, AR, GC

Caption: The emerging roles of N6-methyladenosine (m6A) deregulation in polycystic ovary syndrome. A WTAP exacerbates GC pyroptosis through hyperactivation of inflammatory vesicles: WTAP acts as a mediator for N6-methylating the NLRP3 inflammasome component ASC, thus increasing the ASC RNA stability, leading to PCOS over-activation in GC; Plumbagin rescues by inhibiting WTAP. Glycodeoxycholic acid induced intestinal group 3 innate lymphoid cell IL-22 secretion through GATA binding protein 3, and IL-22 in turn improved the PCOS phenotype. B FTO promotes GC hyperproliferation and leads to insulin resistance and thus obesity by inhibiting GLUT4 transport: FTO overexpression can promote cell proliferation, inhibit cell apoptosis, and induce insulin resistance in GC. FTO reduced the m6A level of FLOT2 mRNA and increased its mRNA stability of FLOT2. In contrast, FLOT2 loss reduced the effect of FTO overexpression on the proliferation, apoptosis, and insulin resistance of GC. Insulin can induce GLUT4 transfer to the plasma membrane, and FTO over-expression inhibits GLUT4 transport induced by insulin in KGN cells, resulting in insulin resistance. C METTL3 mediates KGN cells inflammation leading to ovulation disorders: METTL3 overexpression promotes methylation of FOSL2, which causes an increase in NLRP3, IL-6, and TNF-α, ultimately leading to a chronic inflammatory state in the ovary; Butyrate modulates METTL3 to ameliorate. D FTO causes hyperandrogenemia through the AKT pathway and exacerbates it via positive feedback: AR activation induces FTO upregulation, and the interaction of upregulated FTO, in turn, with AR, promotes the expression of the AR signaling pathway and steroid synthase, creating a positive feedback mechanism that promotes hyperandrogenemia in PCOS. FTO inhibitors were also found to prevent androgen excess and cell hyperproliferation by blocking the AR-AKT signaling axis in GC; Combination of MA with AKT inhibitor LY294002 synergistically inhibited GCs cell survival through the induce of cell cycle arrest. Abbr: WTAP, Wilms-tumor associating protein; FLOT2, flotillin-2; ASC, caspase-recruitment domain; NLRP3: NOD-like receptors containing pyrin domains; FTO, obesity-associated protein; GLUT4, glucose transporter type 4; METTL3, methyltransferase-like 3; FOSL2, a member of the AP1 family; AR, androgen receptor; PSA, prostate-specific antigen; SHS, steroid hormone synthetase; MA, FTO-specific inhibitor; LY294002, AKT inhibitor; GC, granulosa cell
Paper: The emerging roles of N6-methyladenosine (m6A) deregulation in polycystic ovary syndrome. Leyi Jiang, et al. J Ovarian Res. 2025;18(NA). PMC12100877, F2
Pathway figure: Emerging roles of N6-methyladenosine (m6A) deregulation in polycystic ovary syndrome
